Microechmycin A, Microechmycin B, Microechmycin C, Microechmycin D and 2 more biosynthetic gene cluster from Micromonospora sp. SCSIO 07395 (MIBiG BGC0003333)

Organism: Micromonospora sp. SCSIO 07395 (NCBI taxon 2998119)
Biosynthetic class: other (benzoxazole alkaloids)
Locus: OP432093. Evidence linking the locus to the compound: Heterologous expression [doi:10.3390/molecules28020821]
Annotation: completeness partial, quality questionable.

Compounds
- Microechmycin A: C15H12N2O4, 283.0725 Da; SMILES O=C(O)C1=C2C(OC(C3=CC=CC(OC)=C3N)=N2)=CC=C1; bioactivity: Antibiotic (antibacterial); structure evidence: Mass spectrometry [doi:10.3390/molecules28020821]
- Microechmycin B: C18H18N2O6, 359.1238 Da; SMILES O=C(OCC(O)CO)C1=C2C(OC(C3=CC=CC(OC)=C3N)=N2)=CC=C1; structure evidence: Mass spectrometry [doi:10.3390/molecules28020821]
- Microechmycin C: C23H20N2O4, 389.1495 Da; SMILES O=C(OCCC1=CC=CC=C1)C2=C3C(OC(C4=CC=CC(OC)=C4N)=N3)=CC=C2; structure evidence: Mass spectrometry [doi:10.3390/molecules28020821]
- Microechmycin D: C33H28N4O9, 625.1931 Da; SMILES OC(COC(C1=C2N=C(OC2=CC=C1)C3=CC=CC(OC)=C3N)=O)COC(C4=C5N=C(OC5=CC=C4)C6=CC=CC(OC)=C6N)=O; structure evidence: Mass spectrometry [doi:10.3390/molecules28020821]
- Microechmycin E: C33H28N4O9, 625.1923 Da; SMILES COC(C=CC=C1C(OC2=CC=C3)=NC2=C3C(OC(CO)COC(C4=C5N=C(OC5=CC=C4)C6=CC=CC(OC)=C6N)=O)=O)=C1N; structure evidence: Mass spectrometry [doi:10.3390/molecules28020821]
- Microechmycin G: C16H15N2O4, 299.1030 Da; SMILES O=C(C1C=CC=C2OC(=NC=12)C1C(N)=C(OC)C=CC=1)OC; structure evidence: Mass spectrometry [doi:10.3390/molecules28020821]

Enzyme order: MichG->Chorismate pathway->MichD->MichC->MichB->MichE->MichA->MichF => Microechmycin A (O=C(O)C1=C2C(OC(C3=CC=CC(OC)=C3N)=N2)=CC=C1) [doi:10.3390/molecules28020821]

References: doi:10.3390/molecules28020821